A KEGG ortholog group

[Reactions catalysed]
Fumiquinazoline A + Oxygen <=> Fumiquinazoline C + Hydrogen peroxide (R12420)

[Pathways]
Biosynthesis of various other secondary metabolites (map00997)
Metabolic pathways (map01100)
Biosynthesis of secondary metabolites (map01110)

[Modules]
Fumiquinazoline biosynthesis, tryptophan + alanine + anthranilate => fumiquinazoline (M00901)

Name of this ortholog: fumiquinazoline A oxidase
KEGG ortholog K23668
Symbol: FMQD
EC: 1.5.3.-

[Cross-references]
COG: COG0277

[References]
Ames BD et al. Complexity generation in fungal peptidyl alkaloid biosynthesis: oxidation of fumiquinazoline A to the heptacyclic hemiaminal fumiquinazoline C by the flavoenzyme Af12070 from Aspergillus fumigatus. Biochemistry 50:8756-69 (2011) doi:10.1021/bi201302w
Lim FY et al. Co-ordination between BrlA regulation and secretion of the oxidoreductase FmqD directs selective accumulation of fumiquinazoline C to conidial tissues in Aspergillus fumigatus. Cell Microbiol 16:1267-83 (2014) doi:10.1111/cmi.12284
